Organism: Psychrobacter sp. (strain PRwf-1)

Sub-pathway: glycine from L-serine
Step 1 of 1: Serine hydroxymethyltransferase, gene glyA (PsycPRwf_2083), UniProt A5WH82, EC 2.1.2.1
  (6R)-5,10-methylene-5,6,7,8-tetrahydrofolate + glycine + H2O = (6S)-5,6,7,8-tetrahydrofolate + L-serine [RHEA:15481]
  Cofactors: pyridoxal 5'-phosphate
  Location: Cytoplasm
  Function: Catalyzes the reversible interconversion of serine and glycine with tetrahydrofolate (THF) serving as the one-carbon carrier. This reaction serves as the major source of one-carbon groups required for the biosynthesis of purines, thymidylate, methionine, and other important biomolecules. Also exhibits THF-independent aldolase activity toward beta-hydroxyamino acids, producing glycine and aldehydes, via a retro-aldol mechanism.
  Evidence for the pathway: by sequence model

Pathway: glycine biosynthesis (amino-acid biosynthesis) in Psychrobacter sp. (strain PRwf-1).
